enabled by RPN14 Scer
Organism: Saccharomyces cerevisiae S288C
Type: Gene Ontology causal activity model
Gene products: HSM3, NAS6, RPN14

Activities:
1. protein folding chaperone, enabled by RPN14 [PMID 19412159]
2. protein folding chaperone, enabled by NAS6 [PMID 19412159]
3. protein folding chaperone, enabled by HSM3 [PMID 19412159]